Text mining of the figure suggests these Homo sapiens genes: LAT, PROC, OTP, TAM, CAD
Text mining of the figure suggests these Mus musculus genes: Lat, ac, Proc, Ped, ras, Otp, Br, Tsp1, pl, Cad

Caption: RAP1 signaling pathway, KEGG pathway. KEGG, Kyoto Encyclopedia of Genes and Genomes. Copyright permission obtained.
Paper: Transcriptomic Profile of New Gene Markers Encoding Proteins Responsible for Structure of Porcine Ovarian Granulosa Cells. Jakub Kulus, et al. Biology (Basel). 2021 Nov;10(11):1214. PMC8615192, AF7
Pathway figure: Transcriptomic Profile of New Gene Markers Encoding Proteins Responsible for Structure of Porcine Ovarian Granulosa Cells
